Oxidized-hemoproteins (cpd27759) in ModelSEED biochemistry

Synonyms: an oxidized hemoprotein

MetaCyc Oxidized-hemoproteins

Formed in:
- Oxidized-hemoproteins [inside] <=> Oxidized-hemoproteins [outside] (rxn32439)
Consumed in:
- NADPH + H+ + Oxidized-hemoproteins <=> NADP + Reduced-hemoproteins (rxn20266, EC 1.6.2.4)